iUTI89_1310: tRNA Charging
Organism: Escherichia coli UTI89
22 reactions and 23 genes.

reaction | equation | compartment | EC | gene rule | PMID
ALATRS: Alanyl-tRNA synthetase | L-Alanine + ATP + TRNA(Ala) -> L-Alanyl-tRNA(Ala) + AMP + Diphosphate | cytosol | 6.1.1.7 | alaS [UTI89_C3058] | -
ARGTRS: Arginyl-tRNA synthetase | L-Arginine + ATP + TRNA(Arg) -> AMP + L-Arginyl-tRNA(Arg) + Diphosphate | cytosol | 6.1.1.19 | argS [UTI89_C2080] | -
ASNTRS: Asparaginyl-tRNA synthetase | L-Asparagine + ATP + TRNA Asn -> AMP + L-Asparaginyl-tRNA(Asn) + Diphosphate | cytosol | 6.1.1.22 | asnS [UTI89_C1002] | -
ASPTRS: Aspartyl-tRNA synthetase | L-Aspartate + ATP + TRNA(Asp) -> AMP + L-Aspartyl-tRNA(Asp) + Diphosphate | cytosol | 6.1.1.12, 6.1.1.23 | aspS [UTI89_C2070] | -
CYSTRS: Cysteinyl-tRNA synthetase | ATP + L-Cysteine + TRNA(Cys) -> AMP + L-Cysteinyl-tRNA(Cys) + Diphosphate | cytosol | 6.1.1.16, 6.1.1.15 | cysS [UTI89_C0555] | -
GLYTRS: Glycyl-tRNA synthetase | ATP + Glycine + TRNA(Gly) -> AMP + Glycyl-tRNA(Gly) + Diphosphate | cytosol | 6.1.1.14 | UTI89_C4099 and glyQ [UTI89_C4100] | -
HISTRS: Histidyl-tRNA synthetase | ATP + L-Histidine + TRNA(His) -> AMP + L-Histidyl-tRNA(His) + Diphosphate | cytosol | 6.1.1.21 | hisS [UTI89_C2835] | -
GLNTRS: Glutaminyl-tRNA synthetase | ATP + L-Glutamine + TRNA(Gln) -> AMP + L-Glutaminyl-tRNA(Gln) + Diphosphate | cytosol | 6.1.1.18 | glnS [UTI89_C0684] | -
ILETRS: Isoleucyl-tRNA synthetase | ATP + L-Isoleucine + TRNA(Ile) -> AMP + L-Isoleucyl-tRNA(Ile) + Diphosphate | cytosol | 6.1.1.5 | ileS [UTI89_C0028] | -
LEUTRS: Leucyl-tRNA synthetase | ATP + L-Leucine + TRNA(Leu) -> AMP + L-Leucyl-tRNA(Leu) + Diphosphate | cytosol | 6.1.1.4 | leuS [UTI89_C0645] | -
LYSTRS: Lysyl-tRNA synthetase | ATP + L-Lysine + TRNA(Lys) -> AMP + L-Lysine-tRNA (Lys) + Diphosphate | cytosol | 6.1.1.6 | lysS [UTI89_C3275] | -
METTRS: Methionyl-tRNA synthetase | ATP + L-Methionine + TRNA(Met) -> AMP + L-Methionyl-tRNA (Met) + Diphosphate | cytosol | 6.1.1.10 | metG [UTI89_C2388] | -
FMETTRS: Methionyl-tRNA formyltransferase | 10-Formyltetrahydrofolate + L-Methionyl-tRNA (Met) -> N-Formylmethionyl-tRNA + H+ + 5,6,7,8-Tetrahydrofolate | cytosol | 2.1.2.9 | fmt [UTI89_C3732] | -
PHETRS: Phenylalanyl-tRNA synthetase | ATP + L-Phenylalanine + TRNA(Phe) -> AMP + L-Phenylalanyl-tRNA(Phe) + Diphosphate | cytosol | 6.1.1.20 | pheT [UTI89_C1906] and pheS [UTI89_C1907] | -
PROTRS: Prolyl-tRNA synthetase | ATP + L-Proline + TRNA(Pro) -> AMP + Diphosphate + L-Prolyl-tRNA(Pro) | cytosol | 6.1.1.15 | proS [UTI89_C0210] | -
THRTRS: Threonyl-tRNA synthetase | ATP + L-Threonine + TRNA(Thr) -> AMP + Diphosphate + L-Threonyl-tRNA(Thr) | cytosol | 6.1.1.3 | thrS [UTI89_C1912] | -
TRPTRS: Tryptophanyl-tRNA synthetase | ATP + TRNA(Trp) + L-Tryptophan -> AMP + Diphosphate + L-Tryptophanyl-tRNA(Trp) | cytosol | 6.1.1.2 | trpS [UTI89_C3882] | -
TYRTRS: Tyrosyl-tRNA synthetase | ATP + TRNA(Tyr) + L-Tyrosine -> AMP + Diphosphate + L-Tyrosyl-tRNA(Tyr) | cytosol | 6.1.1.1 | tyrS [UTI89_C1828] | -
VALTRS: Valyl-tRNA synthetase | ATP + TRNA(Val) + L-Valine -> AMP + Diphosphate + L-Valyl-tRNA(Val) | cytosol | 6.1.1.9 | valS [UTI89_C4864] | -
SERTRS: Seryl-tRNA synthetase | ATP + L-Serine + TRNA(Ser) -> AMP + Diphosphate + L-Seryl-tRNA(Ser) | cytosol | 6.1.1.11 | serS [UTI89_C0908] | -
SERTRS2: Seryl-tRNA synthetase (selenocystein) | ATP + L-Serine + TRNA(SeCys) -> AMP + Diphosphate + L-Seryl-tRNA(Sec) | cytosol | 6.1.1.11 | serS [UTI89_C0908] | -
SELCYSS: Selenocysteine synthase | Selenophosphate + L-Seryl-tRNA(Sec) -> H+ + Phosphate + L-Selenocysteinyl-tRNA(Sec) | cytosol | 2.9.1.1 | selA [UTI89_C4133] | -

Genes: alaS, argS, asnS, aspS, cysS, fmt, UTI89_C4099, glyQ, hisS, glnS, ileS, leuS, lysS, metG, pheT, pheS, proS, thrS, trpS, selA, tyrS, valS, serS